LPS lipid A biosynthesis in Thermodesulfovibrio yellowstonii (strain ATCC 51303 / DSM 11347 / YP87)

Class: Bacterial outer membrane biogenesis

Member: Bifunctional protein GlmU, gene glmU (THEYE_A1870), UniProt B5YHS4, EC 2.7.7.23, 2.3.1.157
  alpha-D-glucosamine 1-phosphate + acetyl-CoA = N-acetyl-alpha-D-glucosamine 1-phosphate + CoA + H(+) [RHEA:13725]
  N-acetyl-alpha-D-glucosamine 1-phosphate + UTP + H(+) = UDP-N-acetyl-alpha-D-glucosamine + diphosphate [RHEA:13509]
  Cofactors: Mg(2+)
  Location: Cytoplasm
  Function: Catalyzes the last two sequential reactions in the de novo biosynthetic pathway for UDP-N-acetylglucosamine (UDP-GlcNAc). The C-terminal domain catalyzes the transfer of acetyl group from acetyl coenzyme A to glucosamine-1-phosphate (GlcN-1-P) to produce N-acetylglucosamine-1-phosphate (GlcNAc-1-P), which is converted into UDP-GlcNAc by the transfer of uridine 5-monophosphate (from uridine 5-triphosphate), a reaction catalyzed by the N-terminal domain.
  Evidence for the pathway: by sequence model
